Drug: Chlordiazepoxide (JP18/USP/INN)
KEGG drug D00267
Also called: Libritabs (TN)

[Properties]
Formula: C16H14ClN3O
Exact mass: 299.0825
Mol weight: 299.75

[Efficacy]
Antianxiety, Minor tranquilizer, Sedative-hypnotic

[Pathways of the targets]
Neuroactive ligand-receptor interaction (hsa04080)
GABAergic synapse (hsa04727)

[Class]
Neuropsychiatric agent
DG01567  GABA-A receptor agonist
DG01914  Anxiolytics, benzodiazepine derivatives

[Classification]
Anatomical Therapeutic Chemical (ATC) classification > N NERVOUS SYSTEM > N05 PSYCHOLEPTICS > N05B ANXIOLYTICS > N05BA Benzodiazepine derivatives > N05BA02 Chlordiazepoxide
USP drug classification > Anxiolytics > Benzodiazepines > Chlordiazepoxide
Therapeutic category of drugs in Japan > 1  Agents affecting nervous system and sensory organs > 11  Agents affecting central nervous system > 112  Hypnotics and sedatives, anxiolytics > 1124  Benzodiazepins
Drug groups > Neuropsychiatric agent > DG01567  GABA-A receptor agonist > DG00908  Chlordiazepoxide
Drug groups > Neuropsychiatric agent > DG01914  Anxiolytics, benzodiazepine derivatives > DG00908  Chlordiazepoxide
Target-based classification of drugs > Ion channels > Ligand-gated ion channels > GABA (ionotropic) > GABR
Drugs listed in the Japanese Pharmacopoeia > Chemicals
Narcotics and psychotropics in Japan [br08308.html] > Psychotropics by Control Act Article 2 Table 31 (10 substances)

[Comment]
Benzodiazepine derivative
Therapeutic category: 1124
ATC code: N05BA02
Chemical structure group: DG00908
Product (DG00908): D00267<JP> D00693<US>
Product (mixture): D10207<US>

[Cross-references]
CAS: 58-25-3
PubChem: 7847333
ChEBI: 3611
LigandBox: D00267
NIKKAJI: J2.332I
